# Sphingosine 1-phosphate receptor 2 (gene S1PR2, UniProt O95136, HMDBP02604, locus 19p13.2); also called Endothelial differentiation G-protein coupled receptor 5, S1P receptor 2, S1P receptor Edg-5, S1P2, Sphingosine 1-phosphate receptor Edg-5

Organism: Homo sapiens
Type: enzyme
Location: Cell membrane; Multi-pass membrane protein
General function: Involved in G-protein coupled receptor protein signaling pathway
Specific function: Receptor for the lysosphingolipid sphingosine 1- phosphate (S1P). S1P is a bioactive lysophospholipid that elicits diverse physiological effect on most types of cells and tissues. When expressed in rat HTC4 hepatoma cells, is capable of mediating S1P-induced cell proliferation and suppression of apoptosis
Domains: 7tm_1 (PF00001)

## Associated metabolites
Sphingosine

## Gene Ontology
Component: membrane part; cell part; intrinsic to membrane; integral to membrane
Function: receptor activity; transmembrane receptor activity; g-protein coupled receptor activity; bioactive lipid receptor activity; lysosphingolipid and lysophosphatidic acid receptor activity; molecular transducer activity; signal transducer activity
Process: g-protein coupled receptor protein signaling pathway; cell surface receptor linked signaling pathway; signaling pathway; signaling

## References
PMID 15489334, PMID 19690332, PMID 10617617